Organism: Escherichia coli (strain K12 / MC4100 / BW2952)

Member: Galactokinase, gene galK (BWG_0609), UniProt C4ZXS8, EC 2.7.1.6
  alpha-D-galactose + ATP = alpha-D-galactose 1-phosphate + ADP + H(+) [RHEA:13553]
  Location: Cytoplasm
  Evidence for the pathway: by sequence model

Pathway: galactose metabolism (carbohydrate metabolism) in Escherichia coli (strain K12 / MC4100 / BW2952).
